# 7,4'-Dihydroxyflavone
KEGG compound C12123

[Properties]
  Formula: C15H10O4
  Exact mass: 254.0579
  Mol weight: 254.24

[Reactions]
  Liquiritigenin + 2-Oxoglutarate + Oxygen <=> 7,4'-Dihydroxyflavone + Succinate + CO2 + H2O (R07712, EC 1.14.20.5)
  7,4'-Dihydroxyflavone + 2 NADPH + 2 H+ + Oxygen <=> 2,7,4'-Trihydroxyisoflavanone + 2 NADP+ + H2O (R07714)
  Liquiritigenin + [Reduced NADPH---hemoprotein reductase] + Oxygen <=> 7,4'-Dihydroxyflavone + [Oxidized NADPH---hemoprotein reductase] + 2 H2O (R12277, EC 1.14.19.76)

[Pathways]
  Flavonoid biosynthesis (map00941)
  Isoflavonoid biosynthesis (map00943)

[Classification]
  Lipids > PK  Polyketides > PK12 Flavonoids > PK1211 Flavones and Flavonols
  Phytochemical compounds > Flavonoids > Flavonoids > Flavones

[Cross-references]
  CAS: 2196-14-7
  PubChem: 14270
  LIPIDMAPS: LMPK12110035
  KNApSAcK: C00003800
  NIKKAJI: J78.045F
